Viral infections: beneficial role of eosinophils
Viral infections: beneficial role of eosinophils. Richard L. Stevens. Blood. 2007 Sep 1;110(5):1406-1406. PMC1975829, F1

Eosinophils extravasate from the peripheral blood into the lung during RSV infection. The details of how the virus regulates the recruited eosinophils to help combat the infection remain to be determined. Phipps and coworkers show that some TLR-7 is present on the outer surface of the mouse eosinophil. However, most TLR-7 resides inside the cell, presumably in an endosomal and/or lysosomal compartment. Once viral ssRNA comes in contact with TLR-7, activation of an IRF7-dependent signaling pathway occurs, which eventually results in the release of the cell's preformed granule mediators (eg, EPX) and newly generated cytokines (eg, IFN-β) that contributeto the host's antiviral response. The activated eosinophil also increases its expression of important surface proteins like CD11b/ITGAM.

Automatic matches of the figure's words to Homo sapiens gene names (unchecked): EPX, TLR7, ITGAM
